5-(3-(4-fluorophenyl)-1-phenyl-1H-pyrazol-4-yl)-2,4-imidazolidinedione
Mus musculus, Comparative Toxicogenomics Database, MeSH C558635

5-(3-(4-fluorophenyl)-1-phenyl-1H-pyrazol-4-yl)-2,4-imidazolidinedione results in increased activity of protein:
- Abl1 (PMID 30165626)

Interactions in context:
- 5-(3-(4-fluorophenyl)-1-phenyl-1H-pyrazol-4-yl)-2,4-imidazolidinedione results in increased phosphorylation of and results in increased activity of GSK3B protein (PMID 30165626)
